Curated chemical-gene interactions, Comparative Toxicogenomics Database
Organism: Rattus norvegicus

Interactions in context:
- Cadmium inhibits the reaction [SLC5A1 results in increased uptake of the compound] (PMID 15829715)
- SLC5A1 results in increased uptake of the compound (PMID 15829715)

Compound: methylglucoside (MeSH C027020)
